UCHL5: innate immunity interactions
Curated in InnateDB. Organism: Homo sapiens.

APP physically associates with UCHL5 (physical association). protein array, PMID 21832049